iIS312_Epimastigote: Glycolysis/Gluconeogenesis
Organism: Trypanosoma cruzi Dm28c
29 reactions and 30 genes.

1. Fumarase (FUM), EC 4.2.1.2
   Fumarate + H2O <-> L-Malate  (cytosol)
   Genes: TCDM_00874

2. Glycerol-3-phosphate dehydrogenase (FAD), mitochondrial (G3PD2m), EC 1.1.99.5
   FAD [mitochondria] + Glycerol 3-phosphate [cytosol] -> Dihydroxyacetone phosphate [cytosol] + FADH2 [mitochondria]
   Genes: TCDM_01026 Closed in the default model.

3. Glucose-6-phosphateisomerase,glycosome (PGI3)
   Alpha-D-glucose 6 phosphate <-> Beta D glucose 6 phosphate C6H11O9P  (peroxisome/glyoxysome)
   Genes: TCDM_05039

4. Glucose-6-phosphateisomerase,glycosome (G6PI4)
   Beta D glucose 6 phosphate C6H11O9P <-> D-Fructose 6-phosphate  (peroxisome/glyoxysome)
   Genes: TCDM_05039

5. Phosphofructokinase,glycosome (PFKg)
   ATP C10H12N5O13P3 + D-Fructose 6-phosphate -> ADP C10H12N5O10P2 + D-Fructose 1,6-bisphosphate + H+  (peroxisome/glyoxysome)
   Genes: TCDM_00278

6. Fructosebisphosphatase,glycosomal (FBPg)
   D-Fructose 1,6-bisphosphate + H2O -> D-Fructose 6-phosphate + Phosphate  (peroxisome/glyoxysome)
   Genes: TCDM_05648

7. Glucose-6-phosphateisomerase,glycosome (PGI1)
   Alpha-D-glucose 6 phosphate <-> D-Fructose 6-phosphate  (peroxisome/glyoxysome)
   Genes: TCDM_05039

8. Fructose-bisphosphatealdolase,glycosome (FBAg)
   D-Fructose 1,6-bisphosphate <-> Dihydroxyacetone phosphate + Glyceraldehyde 3-phosphate  (peroxisome/glyoxysome)
   Genes: TCDM_01107

9. Sn-Glycerol-3-phosphate:NAD+ 2-oxidoreductase Glycerophospholipid metabolism EC:1.1.1.8 (r0202), EC 1.1.1.94
   Dihydroxyacetone phosphate + H+ + NADH -> Glycerol 3-phosphate + NAD+  (peroxisome/glyoxysome)
   Genes: TCDM_07435

10. Glycerolkinase(reversible),glycosome (GLYKg)
   ATP C10H12N5O13P3 + Glycerol <-> ADP C10H12N5O10P2 + Glycerol 3-phosphate + H+  (peroxisome/glyoxysome)
   Genes: TCDM_00189

11. Triose-phosphateisomerase,glycosome (TPIg)
   Dihydroxyacetone phosphate <-> Glyceraldehyde 3-phosphate  (peroxisome/glyoxysome)
   Genes: TCDM_00802

12. Glyceraldehyde-3-phosphatedehydrogenase,glycosome (GAPDg)
   Glyceraldehyde 3-phosphate + NAD+ + Phosphate <-> 3-Phospho-D-glyceroyl phosphate + H+ + NADH  (peroxisome/glyoxysome)
   Genes: TCDM_02134 or TCDM_07514 or TCDM_12034 or TCDM_13011

13. Phosphoglyceratekinase (PGKg)
   3-Phospho-D-glyceroyl phosphate + ADP C10H12N5O10P2 <-> 3-Phospho-D-glycerate + ATP C10H12N5O13P3  (peroxisome/glyoxysome)
   Genes: TCDM_14526

14. Aldose1epimerase-likeprotein (A1Eg)
   A DASH D DASH glucose c <-> B DASH D DASH glucose c  (peroxisome/glyoxysome)
   Genes: TCDM_08335

15. Glucokinase (GLUKg)
   ATP C10H12N5O13P3 + B DASH D DASH glucose c -> ADP C10H12N5O10P2 + Beta D glucose 6 phosphate C6H11O9P + H+  (peroxisome/glyoxysome)
   Genes: TCDM_06590

16. Pyruvate,phosphatedikinase.,glycosome (PPDKgr)
   ATP C10H12N5O13P3 + Phosphate + Pyruvate <-> AMP C10H12N5O7P + H+ + Phosphoenolpyruvate + Diphosphate  (peroxisome/glyoxysome)
   Genes: TCDM_00696

17. Phosphoenolpyruvatecarboxykinase,atp (PPCKg)
   ATP C10H12N5O13P3 + Oxaloacetate <-> ADP C10H12N5O10P2 + CO2 + Phosphoenolpyruvate  (peroxisome/glyoxysome)
   Genes: TCDM_05454

18. Hexokinase(D-glucose:ATP) (HEX)
   A DASH D DASH glucose c + ATP C10H12N5O13P3 -> ADP C10H12N5O10P2 + Alpha-D-glucose 6 phosphate + H+  (cytosol)
   Genes: TCDM_04644

19. Glucose-6-phosphateisomerase,glycosome (PGI1c)
   Alpha-D-glucose 6 phosphate <-> D-Fructose 6-phosphate  (cytosol)
   Genes: TCDM_05039

20. Glucose 6 phosphate isomerase (G6PI3), EC 5.3.1.9
   Beta D glucose 6 phosphate C6H11O9P <-> D-Fructose 6-phosphate  (cytosol)
   Genes: TCDM_05039

21. Glucose-6-phosphate isomerase (G6PI_1), EC 5.3.1.9, 5.1.3.15
   Alpha-D-glucose 6 phosphate <-> Beta D glucose 6 phosphate C6H11O9P  (cytosol)
   Genes: TCDM_05039

22. Fructose-bisphosphatase (FBP), EC 3.1.3.11
   D-Fructose 1,6-bisphosphate + H2O -> D-Fructose 6-phosphate + Phosphate  (cytosol)
   Genes: TCDM_05648

23. Fumarase,glycosome (FUMg)
   Fumarate + H2O <-> L-Malate  (peroxisome/glyoxysome)
   Genes: TCDM_00874

24. Malate dehydrogenase  peroxisomal (MDHp), EC 1.1.1.37, 1.1.1.299
   L-Malate + NAD+ <-> H+ + NADH + Oxaloacetate  (peroxisome/glyoxysome)
   Genes: TCDM_04026 or TCDM_10378

25. Enolase (ENO), EC 4.2.1.11
   D-Glycerate 2-phosphate <-> H2O + Phosphoenolpyruvate  (cytosol)
   Genes: TCDM_02738 or TCDM_04067

26. Pyruvate kinase (PYK), EC 2.7.1.40
   ADP C10H12N5O10P2 + H+ + Phosphoenolpyruvate -> ATP C10H12N5O13P3 + Pyruvate  (cytosol)
   Genes: TCDM_00417

27. Fumaratereductase,nad,glycosome (FRDgr)
   Fumarate + H+ + NADH <-> NAD+ + Succinate  (peroxisome/glyoxysome)
   Genes: TCDM_07892

28. Phosphoglycerate mutase (PGM), EC 5.4.2.1, 5.4.2.11, 5.4.2.12
   D-Glycerate 2-phosphate <-> 3-Phospho-D-glycerate  (cytosol)
   Genes: TCDM_02244 or TCDM_09487 or TCDM_05955

29. Phosphoglycerate kinase (PGK), EC 2.7.2.3
   3-Phospho-D-glycerate + ATP C10H12N5O13P3 <-> 3-Phospho-D-glyceroyl phosphate + ADP C10H12N5O10P2  (cytosol)
   Genes: TCDM_02085 or TCDM_04469

Genes: TCDM_05039, TCDM_00417, TCDM_04026, TCDM_10378, TCDM_00278, TCDM_00874, TCDM_05454, TCDM_01026, TCDM_08335, TCDM_00696, TCDM_07435, TCDM_04644, TCDM_05648, TCDM_00189, TCDM_02738, TCDM_04067, TCDM_02134, TCDM_07514, TCDM_12034, TCDM_13011, TCDM_00802, TCDM_14526, TCDM_01107, TCDM_07892, TCDM_06590, TCDM_02244, TCDM_09487, TCDM_05955, TCDM_02085, TCDM_04469